Candidate Homo sapiens genes, from OCR of the figure and alias matching: GPI, PMM1, GAPDH

Caption: The symbols, “↑, ↓, and ↓↑,” indicate the protein abundances up-, down-, or bell-shaped-regulation response to temperature change. Abbreviations: ED, Entner–Doudoroff pathway; EMP, Embden–Meyerhof–Parnas pathway; XynC, family 10 xylanase XynC; Glad, gluconate dehydratase; Kdpg, 2-dehydro-3-deoxyphosphogluconate aldolase; Glk, glucokinase; Gpi, glucose-6-phosphate isomerase; Pfk, phosphofructokinase; Fba, fructose-1,6-bisphosphate aldolase; HK, hexokinase; Pmi, phosphomannoisomerase; Pmm, phosphomannomutase; Tim, triosephosphate isomerase; Glda, glycerol dehydrogenase; Gk, glycerol kinase; Gapdh, D-glyceraldehyde-3-phosphate dehydrogenase; Pgk, 3-phosphoglycerate kinase; Pgm, phosphoglycerate mutase; Eno, enolase; Ppdk, pyruvate,orthophosphate dikinase; Pfor, pyruvate synthase subunit porA; OaDc, oxaloacetate decarboxylase; CoA, coenzyme A; PEP, phosphoenolpyruvate.
Paper: The Temperature Dependent Proteomic Analysis of Thermotoga maritima . Zhuowei Wang, et al. PLoS One. 2012;7(10):e46463. PMC3465335, Figure 4
Pathway figure: Temperature Dependent Proteomic Analysis of Thermotoga maritima
